Organism: Pseudomonas aeruginosa PAO1
Location: Cytoplasmic Membrane
General function: electron transport chain, transport

## Gene Ontology
Component: integral component of membrane; membrane
Process: electron transport chain; transport

Protein: conserved hypothetical protein (PA3492); also called rnfD